Target: POLI
Organism: Homo sapiens
Identifier: Q9UNA4
Protein name: DNA polymerase iota

Regulation collected from pathway and interaction resources:
- PCNA (DNA sliding clamp PCNA) activates POLI [BioGRID, ELM, HINT, HPRD, Lit-BM-17, SPIKE; PMID 11724965, 18931444, 19208623, 15342632, 16763556, 23248005, 26903512, 16357261]
- SP1 (Transcription factor Sp1) induces transcription of POLI [ExTRI, NTNU.Curated; PMID 21787586, 22509890]
- FOXP3 (Forkhead box protein P3) regulates transcription of POLI [HTRIdb; PMID 20554955]
- POU2F1 (POU domain, class 2, transcription factor 1) induces transcription of POLI [ExTRI, NTNU.Curated; PMID 22509890]
- Transcription factors without a cited paper, each regulates transcription of POLI: HIF1A [TFe, DoRothEA confidence A]
- Small molecules without a cited paper, each acts on POLI: 126941, 4212, 42890 [CancerDrugsDB]
- Binding partners, no direction known: CALCOCO2 [HPRD, SPIKE; PMID 16189514, 17145710]; DAZAP2 [HPRD, IntAct, SPIKE; PMID 16189514, 19060904, 16713569]; DVL2 [HPRD, SPIKE; PMID 16189514, 16713569]; POLH [HINT, HPRD, Lit-BM-17; PMID 12426396, 12606586, 16763556, 23248005]; REV1 [ELM, HINT, HPRD, Lit-BM-17; PMID 19170759, 24409475, 15189446]; RNF11 [HPRD, SPIKE; PMID 15231748, 16189514]; UBB [HINT, HPRD; PMID 16763556, 24789524]; UBC [BioGRID, HINT, Lit-BM-17, SPIKE; PMID 20159559, 16763556, 23248005, 31699778]

Intercellular roles and location: intracellular